HLA-DOB: pathway-derived functional interactions
Reactome functional interaction network. Organism: Homo sapiens.

HLA-DOB is acted on by [expression control] CREB1, POU2F2.
HLA-DOB is functionally linked, without direction, to [same complex, shared input] HLA-DPA1, HLA-DPB1, HLA-DQA1, HLA-DQA2, HLA-DQB1, HLA-DQB2, HLA-DRA, HLA-DRB1, HLA-DRB3, HLA-DRB4, HLA-DRB5.
HLA-DOB is functionally linked, without direction, to [same complex] HLA-DMA, HLA-DMB, HLA-DOA.
HLA-DOB is functionally linked, without direction, to [shared input] CD74.